Left side:
- (22E)-3-oxochola-4,22-dien-24-oyl-CoA [(22E)-3-oxochola-4,22-dien-24-oyl-CoA(4−)]: CHEBI:136759; formula C45H64N7O18P3S, charge -4; SMILES C[C@H](/C=C/C(=O)SCCNC(=O)CCNC(=O)[C@H](O)C(C)(C)COP(=O)([O-])OP(=O)([O-])OC[C@H]1O[C@@H](n2cnc3c(N)ncnc32)[C@H](O)[C@@H]1OP(=O)([O-])[O-])[C@H]1CC[C@H]2[C@@H]3CCC4=CC(=O)CC[C@]4(C)[C@H]3CC[C@]12C
- H2O [water]: CHEBI:15377; formula H2O, charge 0; SMILES O
Right side:
- (22S)-hydroxy-3-oxo-chol-4-ene-24-oyl-CoA [3-oxo-chol-4-ene-(22S)-hydroxy-24-oyl-CoA(4−)]: CHEBI:192468; formula C45H66N7O19P3S, charge -4; SMILES C[C@@H]([C@H]1CC[C@H]2[C@@H]3CCC4=CC(=O)CC[C@]4(C)[C@H]3CC[C@]12C)[C@@H](O)CC(=O)SCCNC(=O)CCNC(=O)[C@H](O)C(C)(C)COP(=O)([O-])OP(=O)([O-])OC[C@H]1O[C@@H](n2cnc3c(N)ncnc32)[C@H](O)[C@@H]1OP(=O)([O-])[O-]
Reaction SMILES (left to right): [H][C@@]12CCC3=CC(=O)CC[C@]3(C)[C@@]1([H])CC[C@@]1(C)[C@@]2([H])CC[C@]1([H])[C@]([H])(C)/C=C/C(=O)SCCNC(=O)CCNC(=O)[C@H](O)C(C)(C)COP(=O)([O-])OP(=O)([O-])OC[C@H]1O[C@@H](N2C=NC3=C2N=CN=C3N)[C@H](O)[C@@H]1OP(=O)([O-])[O-].[H]O[H]>>[H][C@@]12CCC3=CC(=O)CC[C@]3(C)[C@@]1([H])CC[C@@]1(C)[C@@]2([H])CC[C@]1([H])[C@]([H])(C)[C@@H](O)CC(=O)SCCNC(=O)CCNC(=O)[C@H](O)C(C)(C)COP(=O)([O-])OP(=O)([O-])OC[C@H]1O[C@@H](N2C=NC3=C2N=CN=C3N)[C@H](O)[C@@H]1OP(=O)([O-])[O-]
Status: approved, chemically balanced.

Enzymes curated in Swiss-Prot (1 proteins, 1 organisms):
- Mycobacterium tuberculosis (strain ATCC 25618 / H37Rv): chsH3, Enoyl-CoA hydratase ChsH3 (Q6MWW2; experimental; PMID:33826843)

Literature: PMID:33826843

These participants make up RHEA:72579: (22E)-3-oxochola-4,22-dien-24-oyl-CoA + H2O = (22S)-hydroxy-3-oxo-chol-4-ene-24-oyl-CoA
Gene Ontology function: GO:0018812 3-hydroxyacyl-CoA dehydratase activity
Cross-references: MetaCyc RXN-12708
Specific form of: a (3S)-3-hydroxyacyl-CoA = a (2E)-enoyl-CoA + H2O (RHEA:16105)
